Wnt signaling pathway represented by KEGG analysis
Identification of Predictive Markers of Response to the MEK1/2 Inhibitor Selumetinib (AZD6244) in K-ras–Mutated Colorectal Cancer. John J. Tentler, et al. Mol Cancer Ther. ;9(12):3351-3362. PMC3931013, Figure 3

Wnt signaling pathway represented by KEGG analysis. Red boxes represent core genes in the Wnt pathway with increased expression in K-ras mutant CRC cells resistant to AZD6244.

Candidate Homo sapiens genes, from OCR of the figure and alias matching: CER1, FZD3, FZD2, FZD7, RAC3, FZD6, PLCB2, WIF1, MAPK9, TP53, PRICKLE1, LRP6, LRP5, PLCB3, PLCB4, CHD8, CCND1, TBL1X, SFRP2, NFAT5, GSK3B, DKK1, TCF4, APC2, SMAD4, CTNNB1, APC, TCF7L1, EP300, SENP2, NFATC4, NFATC2, ROCK1, NLK, MMP7, SFRP1, CREBBP
